Organism: Homo sapiens

Receptors in cell-cell communication lists:
1. AGTR1 (Type-1 angiotensin II receptor): listed by MetaLinksDB; metabolite binding; score 879
2. AR (Androgen receptor): listed by MetaLinksDB; metabolite binding; score 995; metabolite inhibition
3. ESR1 (Estrogen receptor): listed by MetaLinksDB; metabolite binding; score 474
4. ESR2 (Estrogen receptor beta): listed by MetaLinksDB; metabolite binding; score 295
5. ESRRA (Steroid hormone receptor ERR1): listed by MetaLinksDB; metabolite binding; score 227
6. ESRRB (Steroid hormone receptor ERR2): listed by MetaLinksDB; metabolite binding; score 227
7. ESRRG (Estrogen-related receptor gamma): listed by MetaLinksDB; metabolite binding; score 227
8. GPER1 (G protein-coupled estrogen receptor 1): listed by MetaLinksDB; metabolite inhibition; score 996
9. NR0B1 (Nuclear receptor subfamily 0 group B member 1): listed by MetaLinksDB; metabolite binding; score 227
10. NR0B2 (Nuclear receptor subfamily 0 group B member 2): listed by MetaLinksDB; metabolite binding; score 227
11. NR1H2 (Oxysterols receptor LXR-beta): listed by MetaLinksDB; metabolite binding; score 227
12. NR1H3 (Oxysterols receptor LXR-alpha): listed by MetaLinksDB; metabolite binding; score 227
13. NR1H4 (Bile acid receptor): listed by MetaLinksDB; metabolite binding; score 227
14. NR1I2 (Nuclear receptor subfamily 1 group I member 2): listed by MetaLinksDB; metabolite binding; score 484
15. NR1I3 (Nuclear receptor subfamily 1 group I member 3): listed by MetaLinksDB; metabolite binding; score 489
16. NR2C1 (Nuclear receptor subfamily 2 group C member 1): listed by MetaLinksDB; metabolite binding; score 334
17. NR2C2 (Nuclear receptor subfamily 2 group C member 2): listed by MetaLinksDB; metabolite binding; score 334
18. NR2E1 (Nuclear receptor subfamily 2 group E member 1): listed by MetaLinksDB; metabolite binding; score 227
19. NR2F1 (COUP transcription factor 1): listed by MetaLinksDB; metabolite binding; score 299
20. NR2F2 (COUP transcription factor 2): listed by MetaLinksDB; metabolite binding; score 297
21. NR2F6 (Nuclear receptor subfamily 2 group F member 6): listed by MetaLinksDB; metabolite binding; score 227
22. NR3C1 (Glucocorticoid receptor): listed by MetaLinksDB; metabolite binding; score 988; metabolite inhibition
23. NR3C2 (Mineralocorticoid receptor): listed by MetaLinksDB; metabolite binding; score 999; metabolite inhibition; metabolite activation
24. NR6A1 (Nuclear receptor subfamily 6 group A member 1): listed by MetaLinksDB; metabolite binding; score 227
25. PGR (Progesterone receptor): listed by MetaLinksDB; metabolite binding; score 961; metabolite activation
26. PPARD (Peroxisome proliferator-activated receptor delta): listed by MetaLinksDB; metabolite binding; score 227
27. PPARG (Peroxisome proliferator-activated receptor gamma): listed by MetaLinksDB; metabolite binding; score 289
28. RARA (Retinoic acid receptor alpha): listed by MetaLinksDB; metabolite binding; score 227
29. RARB (Retinoic acid receptor beta): listed by MetaLinksDB; metabolite binding; score 227
30. RARG (Retinoic acid receptor gamma): listed by MetaLinksDB; metabolite binding; score 227
31. RXRA (Retinoic acid receptor RXR-alpha): listed by MetaLinksDB; metabolite binding; score 227
32. RXRB (Retinoic acid receptor RXR-beta): listed by MetaLinksDB; metabolite binding; score 227
33. RXRG (Retinoic acid receptor RXR-gamma): listed by MetaLinksDB; metabolite binding; score 227
34. THRA (Thyroid hormone receptor alpha): listed by MetaLinksDB; metabolite binding; score 227
35. THRB (Thyroid hormone receptor beta): listed by MetaLinksDB; metabolite binding; score 227
36. VDR (Vitamin D3 receptor): listed by MetaLinksDB; metabolite binding; score 227

Ligand: Spironolactone